Organism: Ruegeria sp. (strain TM1040) (Silicibacter sp.)

Sub-pathway: D-glyceraldehyde 3-phosphate and glycerone phosphate from D-glucose
Step 2 of 4: Glucose-6-phosphate isomerase, gene pgi (TM1040_0378), UniProt Q1GJQ5, EC 5.3.1.9
  alpha-D-glucose 6-phosphate = beta-D-fructose 6-phosphate [RHEA:11816]
  Location: Cytoplasm
  Function: Catalyzes the reversible isomerization of glucose-6-phosphate to fructose-6-phosphate.
  Evidence for the pathway: by sequence model

Sub-pathway: D-glyceraldehyde 3-phosphate from glycerone phosphate
Step 1 of 1: Triosephosphate isomerase, gene tpiA (TM1040_0764), UniProt Q1GIL9, EC 5.3.1.1
  D-glyceraldehyde 3-phosphate = dihydroxyacetone phosphate [RHEA:18585]
  Location: Cytoplasm
  Function: Involved in the gluconeogenesis. Catalyzes stereospecifically the conversion of dihydroxyacetone phosphate (DHAP) to D-glyceraldehyde-3-phosphate (G3P).
  Evidence for the pathway: by sequence model

Sub-pathway: pyruvate from D-glyceraldehyde 3-phosphate
Step 2 of 5: Phosphoglycerate kinase, gene pgk (TM1040_1084), UniProt Q1GHP9, EC 2.7.2.3
  (2R)-3-phosphoglycerate + ATP = (2R)-3-phospho-glyceroyl phosphate + ADP [RHEA:14801]
  Location: Cytoplasm
  Evidence for the pathway: by sequence model
Step 3 of 5: 2,3-bisphosphoglycerate-independent phosphoglycerate mutase, gene gpmI (TM1040_2757), UniProt Q1GCX7, EC 5.4.2.12
  (2R)-2-phosphoglycerate = (2R)-3-phosphoglycerate [RHEA:15901]
  Cofactors: Mn(2+)
  Evidence for the pathway: by sequence model
Step 4 of 5: Enolase, gene eno (TM1040_0931), UniProt Q1GI52, EC 4.2.1.11
  (2R)-2-phosphoglycerate = phosphoenolpyruvate + H2O [RHEA:10164]
  Cofactors: Mg(2+)
  Location: Cytoplasm. Secreted. Cell surface
  Function: Catalyzes the reversible conversion of 2-phosphoglycerate (2-PG) into phosphoenolpyruvate (PEP). It is essential for the degradation of carbohydrates via glycolysis.
  Evidence for the pathway: by sequence model

Pathway: glycolysis (carbohydrate degradation) in Ruegeria sp. (strain TM1040) (Silicibacter sp.).
